A lipid-related gene of Macaca mulatta (LIPID MAPS Proteome Database).

KEGG pathways: Glycerophospholipid metabolism; Metabolic pathways; Phosphatidylethanolamine (PE) biosynthesis, ethanolamine => PE
GO function: ethanolamine kinase activity (IEA)
GO process: in utero embryonic development (IEA); multicellular organism growth (IEA); phosphatidylethanolamine biosynthetic process (IEA); placenta development (IEA); post-embryonic development (IEA)
Domains: Protein kinase-like domain

This is ETNK2, ethanolamine kinase 2 (Macaca mulatta).